Pathway figure: Schematic representation of the engineering strategies for enhanced lycopene production in S
Paper: Lycopene overproduction in Saccharomyces cerevisiae through combining pathway engineering with host engineering. Yan Chen, et al. Microb Cell Fact. 2016;15:113. PMC4915043, F1

Caption: Schematic representation of the engineering strategies for enhanced lycopene production in S. cerevisiae. a The engineered lycopene biosynthetic pathway in S. cerevisiae. Genetic modifications are noted by thick arrows. Red arrows indicate the heterologous lycopene biosynthetic pathway consisting of CrtE, CrtB and CrtI, which starts either from FPP (solid arrow) or directly from IPP and DMAPP (dashed arrow). The enzyme overexpressed in the described lycopene-producing strain is highlighted in blue. b Construction of plasmids and integration modules. c The rationale of experiment design: combinatorial engineering of host cell and heterologous pathway
